A compound

Properties
* Formula: C76H52O46
* Exact mass: 1700.1730
* Mol weight: 1701.19

This compound is Chinese gallotannin.
KEGG compound C17409

Cross-references
* CAS: 5424-20-4
* PubChem: 96023759
* ChEBI: 81066
* J-GLOBAL: J218.007C
